RHEA:25399: 9,12-octadecadienoate 8-hydroperoxide 8S-isomerase

Enzyme classification: EC 5.4.4.6, 9,12-octadecadienoate 8-hydroperoxide 8S-isomerase
Equation: (8R,9Z,12Z)-8-hydroperoxyoctadeca-9,12-dienoate = (7S,8S,9Z,12Z)-7,8-dihydroxyoctadeca-9,12-dienoate
Left side:
- (8R,9Z,12Z)-8-hydroperoxyoctadeca-9,12-dienoate [8(R)-HPODE(1−)]: CHEBI:58659; formula C18H31O4, charge -1; SMILES CCCCC/C=C\C/C=C\[C@@H](CCCCCCC(=O)[O-])OO
Right side:
- (7S,8S,9Z,12Z)-7,8-dihydroxyoctadeca-9,12-dienoate [7(S),8(S)-DiHODE(1−)]: CHEBI:57468; formula C18H31O4, charge -1; SMILES CCCCC/C=C\C/C=C\[C@H](O)[C@@H](O)CCCCCC(=O)[O-]
Reaction SMILES (left to right): CCCCC/C=C\C/C=C\[C@@H](CCCCCCC(=O)[O-])OO>>CCCCC/C=C\C/C=C\[C@H](O)[C@@H](O)CCCCCC(=O)[O-]
Status: approved, chemically balanced.
Gene Ontology function: GO:0052879 9,12-octadecadienoate 8-hydroperoxide 8S-isomerase activity
Cross-references: KEGG R07062; MetaCyc RXN-12758

Enzymes curated in Swiss-Prot (3 proteins, 3 organisms):
- Colletotrichum graminicola (strain M1.001 / M2 / FGSC 10212) (Maize anthracnose fungus) (Glomerella graminicola): GLRG_10013, Linoleate 8R-lipoxygenase (E3QVI1; experimental; PMID:26438098)
- Gaeumannomyces graminis (Turf grass take-all root rot fungus) (Rhaphidophora graminis): Linoleate diol synthase (Q9UUS2; experimental; PMID:8662736)
- Pyricularia oryzae (strain 70-15 / ATCC MYA-4617 / FGSC 8958) (Rice blast fungus) (Magnaporthe oryzae): MGG_13239, 7,8-linoleate diol synthase (G4N4J5; physiological direction left-to-right; experimental; PMID:20023302, PMID:25121983)

Literature: PMID:8117115, PMID:9694817, PMID:20023302, PMID:26438098, PMID:25121983
